monobutyl phthalate (part 3 of 3)
Mus musculus, Comparative Toxicogenomics Database, MeSH C028577

- [monoethyl phthalate co-treated with mono-(2-ethylhexyl)phthalate co-treated with monobutyl phthalate co-treated with monoisononylphthalate co-treated with mono-isobutyl phthalate co-treated with mono-benzyl phthalate] affects the expression of SEC61B mRNA (PMID 39752319)
- [monoethyl phthalate co-treated with mono-(2-ethylhexyl)phthalate co-treated with monobutyl phthalate co-treated with monoisononylphthalate co-treated with mono-isobutyl phthalate co-treated with mono-benzyl phthalate] affects the expression of SEC61G mRNA (PMID 39752319)
- [monoethyl phthalate co-treated with mono-(2-ethylhexyl)phthalate co-treated with monobutyl phthalate co-treated with monoisononylphthalate co-treated with mono-isobutyl phthalate co-treated with mono-benzyl phthalate] affects the expression of SEMA3D mRNA (PMID 39752319)
- [monoethyl phthalate co-treated with mono-(2-ethylhexyl)phthalate co-treated with monobutyl phthalate co-treated with monoisononylphthalate co-treated with mono-isobutyl phthalate co-treated with mono-benzyl phthalate] affects the expression of SEMA3G mRNA (PMID 39752319)
- [monoethyl phthalate co-treated with mono-(2-ethylhexyl)phthalate co-treated with monobutyl phthalate co-treated with monoisononylphthalate co-treated with mono-isobutyl phthalate co-treated with mono-benzyl phthalate] affects the expression of SERPINE2 mRNA (PMID 39752319)
- [monoethyl phthalate co-treated with mono-(2-ethylhexyl)phthalate co-treated with monobutyl phthalate co-treated with monoisononylphthalate co-treated with mono-isobutyl phthalate co-treated with mono-benzyl phthalate] affects the expression of SESN3 mRNA (PMID 39752319)
- [monoethyl phthalate co-treated with mono-(2-ethylhexyl)phthalate co-treated with monobutyl phthalate co-treated with monoisononylphthalate co-treated with mono-isobutyl phthalate co-treated with mono-benzyl phthalate] affects the expression of SGO1 mRNA (PMID 39752319)
- [monoethyl phthalate co-treated with mono-(2-ethylhexyl)phthalate co-treated with monobutyl phthalate co-treated with monoisononylphthalate co-treated with mono-isobutyl phthalate co-treated with mono-benzyl phthalate] affects the expression of SGO2A mRNA (PMID 39752319)
- [monoethyl phthalate co-treated with mono-(2-ethylhexyl)phthalate co-treated with monobutyl phthalate co-treated with monoisononylphthalate co-treated with mono-isobutyl phthalate co-treated with mono-benzyl phthalate] affects the expression of SH3BGR mRNA (PMID 39752319)
- [monoethyl phthalate co-treated with mono-(2-ethylhexyl)phthalate co-treated with monobutyl phthalate co-treated with monoisononylphthalate co-treated with mono-isobutyl phthalate co-treated with mono-benzyl phthalate] affects the expression of SH3BP5 mRNA (PMID 39752319)
- [monoethyl phthalate co-treated with mono-(2-ethylhexyl)phthalate co-treated with monobutyl phthalate co-treated with monoisononylphthalate co-treated with mono-isobutyl phthalate co-treated with mono-benzyl phthalate] affects the expression of SLC12A7 mRNA (PMID 39752319)
- [monoethyl phthalate co-treated with mono-(2-ethylhexyl)phthalate co-treated with monobutyl phthalate co-treated with monoisononylphthalate co-treated with mono-isobutyl phthalate co-treated with mono-benzyl phthalate] affects the expression of SLC30A4 mRNA (PMID 39752319)
- [monoethyl phthalate co-treated with mono-(2-ethylhexyl)phthalate co-treated with monobutyl phthalate co-treated with monoisononylphthalate co-treated with mono-isobutyl phthalate co-treated with mono-benzyl phthalate] affects the expression of SLC38A5 mRNA (PMID 39752319)
- [monoethyl phthalate co-treated with mono-(2-ethylhexyl)phthalate co-treated with monobutyl phthalate co-treated with monoisononylphthalate co-treated with mono-isobutyl phthalate co-treated with mono-benzyl phthalate] affects the expression of SLC5A4B mRNA (PMID 39752319)
- [monoethyl phthalate co-treated with mono-(2-ethylhexyl)phthalate co-treated with monobutyl phthalate co-treated with monoisononylphthalate co-treated with mono-isobutyl phthalate co-treated with mono-benzyl phthalate] affects the expression of SLC6A6 mRNA (PMID 39752319)
- [monoethyl phthalate co-treated with mono-(2-ethylhexyl)phthalate co-treated with monobutyl phthalate co-treated with monoisononylphthalate co-treated with mono-isobutyl phthalate co-treated with mono-benzyl phthalate] affects the expression of SLC7A8 mRNA (PMID 39752319)
- [monoethyl phthalate co-treated with mono-(2-ethylhexyl)phthalate co-treated with monobutyl phthalate co-treated with monoisononylphthalate co-treated with mono-isobutyl phthalate co-treated with mono-benzyl phthalate] affects the expression of SMOC2 mRNA (PMID 39752319)
- [monoethyl phthalate co-treated with mono-(2-ethylhexyl)phthalate co-treated with monobutyl phthalate co-treated with monoisononylphthalate co-treated with mono-isobutyl phthalate co-treated with mono-benzyl phthalate] affects the expression of SOBP mRNA (PMID 39752319)
- [monoethyl phthalate co-treated with mono-(2-ethylhexyl)phthalate co-treated with monobutyl phthalate co-treated with monoisononylphthalate co-treated with mono-isobutyl phthalate co-treated with mono-benzyl phthalate] affects the expression of SOX4 mRNA (PMID 39752319)
- [monobutyl phthalate co-treated with mono-benzyl phthalate co-treated with mono-(2-ethylhexyl)phthalate co-treated with monoisononylphthalate] results in increased expression of SOX9 mRNA (PMID 31015488)
- [monoethyl phthalate co-treated with mono-(2-ethylhexyl)phthalate co-treated with monobutyl phthalate co-treated with monoisononylphthalate co-treated with mono-isobutyl phthalate co-treated with mono-benzyl phthalate] affects the expression of SPC25 mRNA (PMID 39752319)
- monobutyl phthalate promotes the reaction [SREBF2 protein binds to STARD4 promoter] (PMID 31705742)
- SREBF2 protein affects the reaction [monobutyl phthalate results in increased abundance of Cholesterol Esters] (PMID 31705742)
- [monoethyl phthalate co-treated with mono-(2-ethylhexyl)phthalate co-treated with monobutyl phthalate co-treated with monoisononylphthalate co-treated with mono-isobutyl phthalate co-treated with mono-benzyl phthalate] affects the expression of SRGAP3 mRNA (PMID 39752319)
- [monoethyl phthalate co-treated with mono-(2-ethylhexyl)phthalate co-treated with monobutyl phthalate co-treated with monoisononylphthalate co-treated with mono-isobutyl phthalate co-treated with mono-benzyl phthalate] affects the expression of SRSF5 mRNA (PMID 39752319)
- [monoethyl phthalate co-treated with mono-(2-ethylhexyl)phthalate co-treated with monobutyl phthalate co-treated with monoisononylphthalate co-treated with mono-isobutyl phthalate co-treated with mono-benzyl phthalate] affects the expression of SRSF6 mRNA (PMID 39752319)
- [monoethyl phthalate co-treated with mono-(2-ethylhexyl)phthalate co-treated with monobutyl phthalate co-treated with monoisononylphthalate co-treated with mono-isobutyl phthalate co-treated with mono-benzyl phthalate] affects the expression of SSBP3 mRNA (PMID 39752319)
- Colforsin inhibits the reaction [[monobutyl phthalate co-treated with mono-benzyl phthalate co-treated with mono-(2-ethylhexyl)phthalate co-treated with monoisononylphthalate] results in decreased expression of STAR mRNA] (PMID 31015488)
- [monobutyl phthalate co-treated with mono-benzyl phthalate co-treated with mono-(2-ethylhexyl)phthalate co-treated with monoisononylphthalate] results in decreased expression of STAR mRNA (PMID 31015488)
- [monoethyl phthalate co-treated with mono-(2-ethylhexyl)phthalate co-treated with monobutyl phthalate co-treated with monoisononylphthalate co-treated with mono-isobutyl phthalate co-treated with mono-benzyl phthalate] results in increased expression of STAR mRNA (PMID 39150890)
- STARD4 protein affects the reaction [monobutyl phthalate results in increased abundance of Cholesterol Esters] (PMID 31705742)
- alpha-cyano-(3,4-dihydroxy)-N-benzylcinnamide inhibits the reaction [monobutyl phthalate results in increased phosphorylation of STAT3 protein] (PMID 35278568)
- angoline inhibits the reaction [monobutyl phthalate results in increased expression of STAT3 mRNA] (PMID 37121744)
- LMT-28 inhibits the reaction [monobutyl phthalate results in increased phosphorylation of STAT3 protein] (PMID 35278568)
- [monoethyl phthalate co-treated with mono-(2-ethylhexyl)phthalate co-treated with monobutyl phthalate co-treated with monoisononylphthalate co-treated with mono-isobutyl phthalate co-treated with mono-benzyl phthalate] affects the expression of STXBP6 mRNA (PMID 39752319)
- [monoethyl phthalate co-treated with mono-(2-ethylhexyl)phthalate co-treated with monobutyl phthalate co-treated with monoisononylphthalate co-treated with mono-isobutyl phthalate co-treated with mono-benzyl phthalate] affects the expression of SULF2 mRNA (PMID 39752319)
- [monoethyl phthalate co-treated with mono-(2-ethylhexyl)phthalate co-treated with monobutyl phthalate co-treated with monoisononylphthalate co-treated with mono-isobutyl phthalate co-treated with mono-benzyl phthalate] affects the expression of SYBU mRNA (PMID 39752319)
- Gabapentin inhibits the reaction [monobutyl phthalate results in increased expression of SYN1 protein] (PMID 35278568)
- [monoethyl phthalate co-treated with mono-(2-ethylhexyl)phthalate co-treated with monobutyl phthalate co-treated with monoisononylphthalate co-treated with mono-isobutyl phthalate co-treated with mono-benzyl phthalate] affects the expression of TAC2 mRNA (PMID 39752319)
- [monoethyl phthalate co-treated with mono-(2-ethylhexyl)phthalate co-treated with monobutyl phthalate co-treated with monoisononylphthalate co-treated with mono-isobutyl phthalate co-treated with mono-benzyl phthalate] affects the expression of TACC3 mRNA (PMID 39752319)
- [monoethyl phthalate co-treated with mono-(2-ethylhexyl)phthalate co-treated with monobutyl phthalate co-treated with monoisononylphthalate co-treated with mono-isobutyl phthalate co-treated with mono-benzyl phthalate] affects the expression of TAFA4 mRNA (PMID 39752319)
- [monoethyl phthalate co-treated with mono-(2-ethylhexyl)phthalate co-treated with monobutyl phthalate co-treated with monoisononylphthalate co-treated with mono-isobutyl phthalate co-treated with mono-benzyl phthalate] affects the expression of TEDC1 mRNA (PMID 39752319)
- [monoethyl phthalate co-treated with mono-(2-ethylhexyl)phthalate co-treated with monobutyl phthalate co-treated with monoisononylphthalate co-treated with mono-isobutyl phthalate co-treated with mono-benzyl phthalate] affects the expression of THRB mRNA (PMID 39752319)
- [monoethyl phthalate co-treated with mono-(2-ethylhexyl)phthalate co-treated with monobutyl phthalate co-treated with monoisononylphthalate co-treated with mono-isobutyl phthalate co-treated with mono-benzyl phthalate] affects the expression of TMED5 mRNA (PMID 39752319)
- [monoethyl phthalate co-treated with mono-(2-ethylhexyl)phthalate co-treated with monobutyl phthalate co-treated with monoisononylphthalate co-treated with mono-isobutyl phthalate co-treated with mono-benzyl phthalate] affects the expression of TMEM171 mRNA (PMID 39752319)
- [monoethyl phthalate co-treated with mono-(2-ethylhexyl)phthalate co-treated with monobutyl phthalate co-treated with monoisononylphthalate co-treated with mono-isobutyl phthalate co-treated with mono-benzyl phthalate] affects the expression of TMEM212 mRNA (PMID 39752319)
- angoline inhibits the reaction [monobutyl phthalate results in increased expression of TNF mRNA] (PMID 37121744)
- [monoethyl phthalate co-treated with mono-(2-ethylhexyl)phthalate co-treated with monobutyl phthalate co-treated with monoisononylphthalate co-treated with mono-isobutyl phthalate co-treated with mono-benzyl phthalate] affects the expression of TNFRSF9 mRNA (PMID 39752319)
- [monoethyl phthalate co-treated with mono-(2-ethylhexyl)phthalate co-treated with monobutyl phthalate co-treated with monoisononylphthalate co-treated with mono-isobutyl phthalate co-treated with mono-benzyl phthalate] affects the expression of TNIK mRNA (PMID 39752319)
- [monoethyl phthalate co-treated with mono-(2-ethylhexyl)phthalate co-treated with monobutyl phthalate co-treated with monoisononylphthalate co-treated with mono-isobutyl phthalate co-treated with mono-benzyl phthalate] affects the expression of TNS3 mRNA (PMID 39752319)
- [monoethyl phthalate co-treated with mono-(2-ethylhexyl)phthalate co-treated with monobutyl phthalate co-treated with monoisononylphthalate co-treated with mono-isobutyl phthalate co-treated with mono-benzyl phthalate] affects the expression of TPST2 mRNA (PMID 39752319)
- [monoethyl phthalate co-treated with mono-(2-ethylhexyl)phthalate co-treated with monobutyl phthalate co-treated with monoisononylphthalate co-treated with mono-isobutyl phthalate co-treated with mono-benzyl phthalate] affects the expression of TPX2 mRNA (PMID 39752319)
- [monoethyl phthalate co-treated with mono-(2-ethylhexyl)phthalate co-treated with monobutyl phthalate co-treated with monoisononylphthalate co-treated with mono-isobutyl phthalate co-treated with mono-benzyl phthalate] affects the expression of TROAP mRNA (PMID 39752319)
- [monoethyl phthalate co-treated with mono-(2-ethylhexyl)phthalate co-treated with monobutyl phthalate co-treated with monoisononylphthalate co-treated with mono-isobutyl phthalate co-treated with mono-benzyl phthalate] affects the expression of TSPAN18 mRNA (PMID 39752319)
- [monoethyl phthalate co-treated with mono-(2-ethylhexyl)phthalate co-treated with monobutyl phthalate co-treated with monoisononylphthalate co-treated with mono-isobutyl phthalate co-treated with mono-benzyl phthalate] affects the expression of TTC39B mRNA (PMID 39752319)
- [monoethyl phthalate co-treated with mono-(2-ethylhexyl)phthalate co-treated with monobutyl phthalate co-treated with monoisononylphthalate co-treated with mono-isobutyl phthalate co-treated with mono-benzyl phthalate] affects the expression of TWIST2 mRNA (PMID 39752319)
- [monoethyl phthalate co-treated with mono-(2-ethylhexyl)phthalate co-treated with monobutyl phthalate co-treated with monoisononylphthalate co-treated with mono-isobutyl phthalate co-treated with mono-benzyl phthalate] affects the expression of UBASH3B mRNA (PMID 39752319)
- [monoethyl phthalate co-treated with mono-(2-ethylhexyl)phthalate co-treated with monobutyl phthalate co-treated with monoisononylphthalate co-treated with mono-isobutyl phthalate co-treated with mono-benzyl phthalate] affects the expression of UBE2C mRNA (PMID 39752319)
- [monoethyl phthalate co-treated with mono-(2-ethylhexyl)phthalate co-treated with monobutyl phthalate co-treated with monoisononylphthalate co-treated with mono-isobutyl phthalate co-treated with mono-benzyl phthalate] affects the expression of UBE2I mRNA (PMID 39752319)
- [monoethyl phthalate co-treated with mono-(2-ethylhexyl)phthalate co-treated with monobutyl phthalate co-treated with monoisononylphthalate co-treated with mono-isobutyl phthalate co-treated with mono-benzyl phthalate] affects the expression of UBE2J1 mRNA (PMID 39752319)
- [Dibutyl Phthalate results in increased abundance of monobutyl phthalate] which affects the expression of UGT1A6A mRNA (PMID 34175954)
- [monoethyl phthalate co-treated with mono-(2-ethylhexyl)phthalate co-treated with monobutyl phthalate co-treated with monoisononylphthalate co-treated with mono-isobutyl phthalate co-treated with mono-benzyl phthalate] affects the expression of VEGFA mRNA (PMID 39752319)
- 3-(4-methylphenylsulfonyl)-2-propenenitrile inhibits the reaction [monobutyl phthalate results in increased expression of VIM mRNA] (PMID 26745512)
- 3-(4-methylphenylsulfonyl)-2-propenenitrile inhibits the reaction [monobutyl phthalate results in increased expression of VIM protein] (PMID 28735033)
- S-Adenosylmethionine inhibits the reaction [monobutyl phthalate results in increased expression of VIM mRNA] (PMID 26745512)
- S-Adenosylmethionine inhibits the reaction [monobutyl phthalate results in increased expression of VIM protein] (PMID 26745512)
- VIM affects the reaction [[monobutyl phthalate co-treated with Colforsin] results in increased secretion of Progesterone] (PMID 26745512)
- [monoethyl phthalate co-treated with mono-(2-ethylhexyl)phthalate co-treated with monobutyl phthalate co-treated with monoisononylphthalate co-treated with mono-isobutyl phthalate co-treated with mono-benzyl phthalate] affects the expression of WNT10B mRNA (PMID 39752319)
- [monoethyl phthalate co-treated with mono-(2-ethylhexyl)phthalate co-treated with monobutyl phthalate co-treated with monoisononylphthalate co-treated with mono-isobutyl phthalate co-treated with mono-benzyl phthalate] affects the expression of WNT4 mRNA (PMID 39752319)
- [monoethyl phthalate co-treated with mono-(2-ethylhexyl)phthalate co-treated with monobutyl phthalate co-treated with monoisononylphthalate co-treated with mono-isobutyl phthalate co-treated with mono-benzyl phthalate] affects the expression of WNT5A mRNA (PMID 39752319)
- [monoethyl phthalate co-treated with mono-(2-ethylhexyl)phthalate co-treated with monobutyl phthalate co-treated with monoisononylphthalate co-treated with mono-isobutyl phthalate co-treated with mono-benzyl phthalate] affects the expression of YBX1 mRNA (PMID 39752319)
- [monoethyl phthalate co-treated with mono-(2-ethylhexyl)phthalate co-treated with monobutyl phthalate co-treated with monoisononylphthalate co-treated with mono-isobutyl phthalate co-treated with mono-benzyl phthalate] affects the expression of ZC3H12C mRNA (PMID 39752319)
- [monoethyl phthalate co-treated with mono-(2-ethylhexyl)phthalate co-treated with monobutyl phthalate co-treated with monoisononylphthalate co-treated with mono-isobutyl phthalate co-treated with mono-benzyl phthalate] affects the expression of ZFP277 mRNA (PMID 39752319)
- [monoethyl phthalate co-treated with mono-(2-ethylhexyl)phthalate co-treated with monobutyl phthalate co-treated with monoisononylphthalate co-treated with mono-isobutyl phthalate co-treated with mono-benzyl phthalate] affects the expression of ZFP322A mRNA (PMID 39752319)
- [monoethyl phthalate co-treated with mono-(2-ethylhexyl)phthalate co-treated with monobutyl phthalate co-treated with monoisononylphthalate co-treated with mono-isobutyl phthalate co-treated with mono-benzyl phthalate] affects the expression of ZFP36 mRNA (PMID 39752319)
- [monoethyl phthalate co-treated with mono-(2-ethylhexyl)phthalate co-treated with monobutyl phthalate co-treated with monoisononylphthalate co-treated with mono-isobutyl phthalate co-treated with mono-benzyl phthalate] affects the expression of ZPLD1 mRNA (PMID 39752319)

Effects on cell and tissue processes:
- monobutyl phthalate affects ATP metabolic process, in Sertoli Cells, Cell Line (PMID 36736749)
- [monobutyl phthalate affects ATP metabolic process] which results in increased abundance of Adenosine Triphosphate, in Sertoli Cells, Cell Line (PMID 36736749)
- monobutyl phthalate affects the reaction [CD36 protein affects ATP metabolic process], in Sertoli Cells, Cell Line (PMID 36736749)
- angoline inhibits the reaction [[monobutyl phthalate affects cellular iron ion homeostasis] which results in increased abundance of Iron], in Leydig Cells, Cell Line (PMID 37121744)
- ferrostatin-1 inhibits the reaction [[monobutyl phthalate affects cellular iron ion homeostasis] which results in increased abundance of Iron], in Leydig Cells, Cell Line (PMID 37121744)
- monobutyl phthalate affects cellular iron ion homeostasis, in Leydig Cells, Cell Line (PMID 37121744)
- [monobutyl phthalate affects cellular iron ion homeostasis] which results in increased abundance of Iron, in Leydig Cells, Cell Line (PMID 37121744)
- angoline inhibits the reaction [monobutyl phthalate results in decreased cellular metabolic process], in Leydig Cells, Cell Line (PMID 37121744)
- ferrostatin-1 inhibits the reaction [monobutyl phthalate results in decreased cellular metabolic process], in Leydig Cells, Cell Line (PMID 37121744)
- monobutyl phthalate results in decreased cellular metabolic process, in Leydig Cells, Cell Line (PMID 37121744)
- monobutyl phthalate results in increased cellular respiration, in Sertoli Cells, Cell Line (PMID 36736749)
- monobutyl phthalate affects glucose metabolic process, in Sertoli Cells, Cell Line (PMID 36736749)
- [monobutyl phthalate affects glucose metabolic process] which results in increased metabolism of Glucose, in Sertoli Cells, Cell Line (PMID 36736749)
- monobutyl phthalate results in increased glycolytic process, in Sertoli Cells, Cell Line (PMID 36736749)
- [monoethyl phthalate co-treated with mono-(2-ethylhexyl)phthalate co-treated with monobutyl phthalate co-treated with monoisononylphthalate co-treated with mono-isobutyl phthalate co-treated with mono-benzyl phthalate] affects granulosa cell differentiation, in Granulosa Cells (PMID 39752319)
- [[[monobutyl phthalate results in decreased expression of PELI2 protein] which results in increased ubiquitination of IRAK1 protein] which results in increased JNK cascade] which results in increased Sertoli cell proliferation, in Sertoli Cells, Cell Line (PMID 32738922)
- monobutyl phthalate affects lactic acid secretion, in Sertoli Cells, Cell Line (PMID 36736749)
- [monobutyl phthalate affects lactic acid secretion] which results in increased secretion of Lactic Acid, in Sertoli Cells, Cell Line (PMID 36736749)
- monobutyl phthalate results in increased Leydig cell differentiation, in Leydig Cells, Cells, Cultured (PMID 34280466)
- monobutyl phthalate results in increased lipid droplet formation, in Sertoli Cells, Cell Line (PMID 36736749)
- CD36 protein affects the reaction [monobutyl phthalate results in increased lipid import into cell], in Sertoli Cells, Cell Line (PMID 36736749)
- monobutyl phthalate results in increased lipid import into cell, in Sertoli Cells, Cell Line (PMID 36736749)
- angoline inhibits the reaction [[monobutyl phthalate results in increased lipid oxidation] which results in increased abundance of Malondialdehyde], in Leydig Cells, Cell Line (PMID 37121744)
- ferrostatin-1 inhibits the reaction [[monobutyl phthalate results in increased lipid oxidation] which results in increased abundance of Malondialdehyde], in Leydig Cells, Cell Line (PMID 37121744)
- monobutyl phthalate results in increased lipid oxidation, in Testis (PMID 28496037)
- monobutyl phthalate results in increased lipid oxidation, in Leydig Cells, Cell Line (PMID 37121744)
- [monobutyl phthalate results in increased lipid oxidation] which results in increased abundance of Malondialdehyde, in Testis (PMID 28496037)
- [monobutyl phthalate results in increased lipid oxidation] which results in increased abundance of Malondialdehyde, in Leydig Cells, Cell Line (PMID 37121744)
- monobutyl phthalate affects mammary gland morphogenesis, in Mammary Glands, Animal, Organoids, Cells, Cultured (PMID 26903627)
- [monobutyl phthalate co-treated with mono-benzyl phthalate co-treated with mono-(2-ethylhexyl)phthalate co-treated with monoisononylphthalate] results in increased negative regulation of ovarian follicle development, in Ovary, Ovarian Follicle (PMID 31015488)
- monobutyl phthalate results in increased positive regulation of astrocyte activation, in Brain, Cerebellum, Astrocytes, Hippocampus, Neurons, Cell Line (PMID 35278568)
- [[monobutyl phthalate results in increased positive regulation of astrocyte activation] which results in increased expression of TSP1 protein] which results in increased positive regulation of synapse assembly, in Brain, Cerebellum, Astrocytes, Hippocampus, Neurons, Cell Line (PMID 35278568)
- alpha-cyano-(3,4-dihydroxy)-N-benzylcinnamide inhibits the reaction [monobutyl phthalate results in increased positive regulation of cell cycle G1/S phase transition], in Brain, Cerebellum, Astrocytes, Cell Line (PMID 35278568)
- monobutyl phthalate results in increased positive regulation of cell cycle G1/S phase transition, in Brain, Cerebellum, Astrocytes, Cell Line (PMID 35278568)
- [monobutyl phthalate co-treated with mono-benzyl phthalate co-treated with mono-(2-ethylhexyl)phthalate co-treated with monoisononylphthalate] results in increased positive regulation of estradiol secretion, in Blood, Serum (PMID 31015488)
- [monobutyl phthalate co-treated with mono-benzyl phthalate co-treated with mono-(2-ethylhexyl)phthalate co-treated with monoisononylphthalate] results in increased positive regulation of luteinizing hormone secretion, in Blood, Serum (PMID 31015488)
- [monobutyl phthalate co-treated with CGB3 protein] results in increased positive regulation of progesterone secretion, in Cell Line, Tumor (PMID 26745512)
- monobutyl phthalate promotes the reaction [Colforsin results in increased positive regulation of progesterone secretion], in Cell Line, Tumor (PMID 26745512)
- RELA affects the reaction [[monobutyl phthalate co-treated with CGB3 protein] results in increased positive regulation of progesterone secretion], in Cell Line, Tumor (PMID 26745512)
- RELA affects the reaction [[monobutyl phthalate co-treated with Colforsin] results in increased positive regulation of progesterone secretion], in Cell Line, Tumor (PMID 26745512)
- VIM affects the reaction [[monobutyl phthalate co-treated with CGB3 protein] results in increased positive regulation of progesterone secretion], in Cell Line, Tumor (PMID 26745512)
- VIM affects the reaction [[monobutyl phthalate co-treated with Colforsin] results in increased positive regulation of progesterone secretion], in Cell Line, Tumor (PMID 26745512)
- monobutyl phthalate results in increased positive regulation of reactive oxygen species biosynthetic process, in Testis (PMID 28496037)
- [monobutyl phthalate co-treated with mono-benzyl phthalate co-treated with mono-(2-ethylhexyl)phthalate co-treated with monoisononylphthalate] results in increased positive regulation of testosterone secretion, in Blood, Serum (PMID 31015488)
- 3-(4-methylphenylsulfonyl)-2-propenenitrile inhibits the reaction [monobutyl phthalate results in increased progesterone biosynthetic process], in Ovary, Granulosa Cells, Cells, Cultured (PMID 28735033)
- monobutyl phthalate results in increased progesterone biosynthetic process, in Ovary, Granulosa Cells, Cells, Cultured (PMID 28735033)
- VIM protein affects the reaction [monobutyl phthalate results in increased progesterone biosynthetic process], in Ovary, Granulosa Cells, Cells, Cultured (PMID 28735033)
- [monobutyl phthalate co-treated with CGA protein] results in increased progesterone secretion, in Leydig Cells, Cell Line, Tumor (PMID 23889939)
- [[monobutyl phthalate co-treated with CGA protein] results in increased progesterone secretion] which results in increased secretion of Progesterone, in Leydig Cells, Cell Line, Tumor (PMID 23889939)
- monobutyl phthalate affects protein import into nucleus, in Sertoli Cells, Cell Line (PMID 36736749)
- [monobutyl phthalate affects protein import into nucleus] which results in increased import of PPARG protein, in Sertoli Cells, Cell Line (PMID 36736749)
- monobutyl phthalate affects regulation of stem cell differentiation, in Embryonic Stem Cells (PMID 25247782)
- [monobutyl phthalate co-treated with mono-benzyl phthalate co-treated with mono-(2-ethylhexyl)phthalate co-treated with monoisononylphthalate] affects regulation of steroid biosynthetic process, in Gonads, Testis, Ovary (PMID 31015488)
- [monobutyl phthalate co-treated with mono-benzyl phthalate co-treated with mono-(2-ethylhexyl)phthalate co-treated with monoisononylphthalate] results in increased reproductive senescence, in Ovary (PMID 31015488)
- [monobutyl phthalate co-treated with mono-benzyl phthalate co-treated with mono-(2-ethylhexyl)phthalate co-treated with monoisononylphthalate] results in decreased seminiferous tubule development, in Gonads, Testis, Seminiferous Tubules (PMID 31015488)
- monobutyl phthalate results in increased Sertoli cell proliferation, in Sertoli Cells, Cell Line (PMID 32738922)
- monobutyl phthalate results in decreased spermatogenesis, in Testis (PMID 28496037)
- monobutyl phthalate results in increased testosterone secretion, in Leydig Cells (PMID 34280466)
- [monobutyl phthalate results in increased testosterone secretion] which results in increased secretion of Testosterone, in Leydig Cells (PMID 34280466)
- CD36 protein affects the reaction [[monobutyl phthalate affects triglyceride metabolic process] which results in increased abundance of Triglycerides], in Sertoli Cells, Cell Line (PMID 36736749)
- monobutyl phthalate affects triglyceride metabolic process, in Sertoli Cells, Cell Line (PMID 36736749)
- [monobutyl phthalate affects triglyceride metabolic process] which results in increased abundance of Triglycerides, in Sertoli Cells, Cell Line (PMID 36736749)
